# References for The Bacterial Microcompartment Shell/Pore-forming Protein 5 (Pfam00936) (BMC-SP5) Family (TC 1.S.5)

Brinsmade, S.R., T. Paldon, and J.C. Escalante-Semerena. (2005). Minimal functions and physiological conditions required for growth of salmonella enterica on ethanolamine in the absence of the metabolosome. J. Bacteriol. 187: 8039-8046.
Cameron, J.C., S.C. Wilson, S.L. Bernstein, and C.A. Kerfeld. (2013). Biogenesis of a bacterial organelle: the carboxysome assembly pathway. Cell 155: 1131-1140.
Kinney, J.N., S.D. Axen, and C.A. Kerfeld. (2011). Comparative analysis of carboxysome shell proteins. Photosynth Res 109: 21-32.
Kofoid, E., C. Rappleye, I. Stojiljkovic, and J. Roth. (1999). The 17-gene ethanolamine (eut) operon of Salmonella typhimurium encodes five homologues of carboxysome shell proteins. J. Bacteriol. 181: 5317-5329.